Fluorouracil (part 4 of 8)
Homo sapiens, Comparative Toxicogenomics Database, MeSH D005472

- TP53 protein affects the reaction [Fluorouracil results in decreased expression of HNRNPA1 mRNA] (PMID 15016801)
- TP53 protein affects the reaction [Fluorouracil results in decreased expression of HNRNPA2B1 mRNA] (PMID 15016801)
- TP53 protein affects the reaction [Fluorouracil results in decreased expression of HNRNPF mRNA] (PMID 15016801)
- TP53 protein affects the reaction [Fluorouracil results in decreased expression of HNRNPH1 mRNA] (PMID 15016801)
- TP53 protein affects the reaction [Fluorouracil results in decreased expression of HNRNPL mRNA] (PMID 15016801)
- HOXC11 protein affects the susceptibility to Fluorouracil (PMID 15331170)
- TP53 protein affects the reaction [Fluorouracil results in decreased expression of HPX mRNA] (PMID 15016801)
- HSPA1B protein affects the susceptibility to Fluorouracil (PMID 15352031)
- HSPA2 protein affects the susceptibility to Fluorouracil (PMID 16217747)
- HSPA4 protein affects the susceptibility to Fluorouracil (PMID 15352031)
- HSPA8 protein affects the susceptibility to Fluorouracil (PMID 16217747)
- HSPB1 protein affects the susceptibility to [Cisplatin co-treated with Fluorouracil co-treated with Leucovorin] (PMID 19088045)
- HSPB1 protein results in decreased susceptibility to Fluorouracil (PMID 18949417)
- SB 203580 inhibits the reaction [Fluorouracil results in increased phosphorylation of HSPB2 protein] (PMID 18757417)
- [Fluorouracil co-treated with Irinotecan] results in increased expression of HTATIP2 mRNA (PMID 16391804)
- HTRA1 protein affects the susceptibility to Fluorouracil (PMID 15352031)
- TP53 protein promotes the reaction [Fluorouracil results in increased expression of ID1 mRNA] (PMID 16557594)
- ID2 protein affects the susceptibility to Fluorouracil (PMID 15352031)
- TP53 protein promotes the reaction [Fluorouracil results in increased expression of ID2 mRNA] (PMID 16557594)
- ID2B protein affects the susceptibility to Fluorouracil (PMID 15352031)
- TP53 protein affects the reaction [Fluorouracil results in increased expression of ID2B mRNA] (PMID 15016801)
- IDI1 protein affects the susceptibility to Fluorouracil (PMID 16217747)
- TP53 protein affects the reaction [Fluorouracil results in increased expression of IER5 mRNA] (PMID 15016801)
- TP53 protein affects the reaction [Fluorouracil results in decreased expression of IFI16 mRNA] (PMID 15016801)
- [Fluorouracil co-treated with Irinotecan] results in increased expression of IFI27L2 mRNA (PMID 16391804)
- Fluorouracil promotes the reaction [IFNA1 protein results in increased expression of TP53AIP1 mRNA] (PMID 17971768)
- IFNA1 protein promotes the reaction [Fluorouracil results in increased phosphorylation of TP53 protein] (PMID 17971768)
- IFNA1 protein results in increased abundance of Fluorouracil (PMID 16568373)
- IFNA1 protein results in increased susceptibility to Fluorouracil (PMID 16101138)
- VEGFA protein promotes the reaction [Fluorouracil results in decreased expression of IFNA1 protein] (PMID 17786339)
- IFNB1 protein results in increased susceptibility to Fluorouracil (PMID 15937643, 16101138, 18695887)
- Fluorouracil promotes the reaction [IL18 protein modified form results in increased expression of IFNG protein] (PMID 15162350)
- IFNG protein results in increased abundance of Fluorouracil (PMID 16568373)
- [IFNG protein results in increased expression of TYMP protein] which results in increased susceptibility to Fluorouracil (PMID 15301717)
- [Fluorouracil co-treated with IGF1 protein] results in increased expression of MT2A mRNA (PMID 28507149)
- IGF1 protein inhibits the reaction [Fluorouracil results in decreased expression of MT2A protein] (PMID 28507149)
- IGF1 protein inhibits the reaction [Fluorouracil results in increased cleavage of PARP1 protein] (PMID 28507149)
- IGF1 protein inhibits the reaction [Fluorouracil results in increased expression of XAF1 mRNA] (PMID 28507149)
- IGF1 protein inhibits the reaction [Fluorouracil results in increased expression of XAF1 protein] (PMID 28507149)
- Fluorouracil promotes the reaction [Curcumin results in decreased phosphorylation of and results in decreased activity of IGF1R protein] (PMID 17918158)
- Fluorouracil results in decreased phosphorylation of and results in decreased activity of IGF1R protein (PMID 17918158)
- IGFBP4 mRNA affects the susceptibility to [Paclitaxel co-treated with Fluorouracil co-treated with Doxorubicin co-treated with Cyclophosphamide] (PMID 16896004)
- IGFBP6 protein affects the susceptibility to Fluorouracil (PMID 15352031)
- TP53 protein promotes the reaction [Fluorouracil results in increased expression of IKBIP mRNA] (PMID 17982676)
- [Fluorouracil co-treated with Irinotecan] results in decreased expression of IL18 mRNA (PMID 16391804)
- Fluorouracil results in increased cleavage of and results in increased secretion of IL18 protein (PMID 15162350)
- IL1B promoter polymorphism affects the susceptibility to [Fluorouracil co-treated with Cisplatin] (PMID 16820919)
- IL27RA protein affects the susceptibility to Fluorouracil (PMID 16217747)
- 3-(4-methylphenylsulfonyl)-2-propenenitrile inhibits the reaction [Fluorouracil results in increased expression of IL6 mRNA] (PMID 35147423)
- 3-(4-methylphenylsulfonyl)-2-propenenitrile inhibits the reaction [Fluorouracil results in increased secretion of IL6 protein] (PMID 35147423)
- alpha-cyano-(3,4-dihydroxy)-N-benzylcinnamide inhibits the reaction [Fluorouracil results in increased expression of IL6 mRNA] (PMID 35147423)
- [Fluorouracil co-treated with IL6 protein] results in increased expression of MT2A mRNA (PMID 28507149)
- IL6 promoter polymorphism affects the susceptibility to [Fluorouracil co-treated with Cisplatin] (PMID 16820919)
- IL6 protein inhibits the reaction [Fluorouracil results in decreased expression of MT2A protein] (PMID 28507149)
- IL6 protein inhibits the reaction [Fluorouracil results in increased cleavage of PARP1 protein] (PMID 28507149)
- IL6 protein inhibits the reaction [Fluorouracil results in increased expression of XAF1 mRNA] (PMID 28507149)
- IL6 protein inhibits the reaction [Fluorouracil results in increased expression of XAF1 protein] (PMID 28507149)
- pyrazolanthrone inhibits the reaction [Fluorouracil results in increased expression of IL6 mRNA] (PMID 35147423)
- SB 203580 inhibits the reaction [Fluorouracil results in increased expression of IL6 mRNA] (PMID 35147423)
- TP53 protein affects the reaction [Fluorouracil results in increased expression of INKA2 mRNA] (PMID 15016801)
- TP53 protein affects the reaction [Fluorouracil results in decreased expression of INPP5E mRNA] (PMID 15016801)
- TP53 protein affects the reaction [Fluorouracil results in decreased expression of IQGAP2 mRNA] (PMID 15016801)
- IRAK1 affects the susceptibility to Fluorouracil (PMID 15067352)
- ITGAV protein affects the susceptibility to Fluorouracil (PMID 16217747)
- TP53 protein affects the reaction [Fluorouracil results in decreased expression of ITPR1 mRNA] (PMID 15016801)
- ITSN1 protein affects the susceptibility to Fluorouracil (PMID 16217747)
- JUNB results in decreased susceptibility to [Fluorouracil co-treated with Capecitabine] (PMID 18678097)
- KANSL1 protein affects the susceptibility to [Fluorouracil co-treated with Irinotecan analog] (PMID 18927307)
- KCNA5 protein results in increased susceptibility to Fluorouracil (PMID 17428690)
- TP53 protein affects the reaction [Fluorouracil results in decreased expression of KCNQ2 mRNA] (PMID 15016801)
- KDM4B mRNA affects the susceptibility to [Paclitaxel co-treated with Fluorouracil co-treated with Doxorubicin co-treated with Cyclophosphamide] (PMID 16896004)
- KEAP1 protein affects the susceptibility to Fluorouracil (PMID 18692501)
- KHK protein affects the susceptibility to Fluorouracil (PMID 15352031)
- TP53 protein affects the reaction [Fluorouracil results in decreased expression of KIF15 mRNA] (PMID 15016801)
- TP53 protein affects the reaction [Fluorouracil results in decreased expression of KIF23 mRNA] (PMID 15016801)
- KIF2C protein affects the susceptibility to Fluorouracil (PMID 15548681)
- KIF3A mRNA affects the susceptibility to [Paclitaxel co-treated with Fluorouracil co-treated with Doxorubicin co-treated with Cyclophosphamide] (PMID 16896004)
- KLF4 results in decreased susceptibility to Fluorouracil (PMID 21833590)
- TP53 protein affects the reaction [Fluorouracil results in decreased expression of KLF5 mRNA] (PMID 15016801)
- KLHL7 protein affects the susceptibility to Fluorouracil (PMID 16217747)
- KLHL9 protein affects the susceptibility to Fluorouracil (PMID 16217747)
- KLK6 protein affects the susceptibility to Fluorouracil (PMID 15352031)
- [Fluorouracil co-treated with Irinotecan] results in decreased expression of KNG1 mRNA (PMID 16391804)
- TP53 protein affects the reaction [Fluorouracil results in decreased expression of KPNA2 mRNA] (PMID 15016801)
- [Fluorouracil co-treated with Irinotecan co-treated with Vorinostat] results in increased cleavage of KRT18 protein (PMID 15754201)
- KRT5 protein affects the susceptibility to Fluorouracil (PMID 15352031)
- KRT86 protein affects the susceptibility to Fluorouracil (PMID 15352031)
- L1CAM protein affects the susceptibility to Fluorouracil (PMID 15352031)
- TP53 protein affects the reaction [Fluorouracil results in decreased expression of L1TD1 mRNA] (PMID 15016801)
- LAMC1 protein affects the susceptibility to Fluorouracil (PMID 16217747)
- LARP4B protein affects the susceptibility to Fluorouracil (PMID 16217747)
- LASP1 protein affects the susceptibility to Fluorouracil (PMID 16217747)
- TP53 protein affects the reaction [Fluorouracil results in decreased expression of LDHA mRNA] (PMID 15016801)
- LDHB protein affects the susceptibility to Fluorouracil (PMID 16217747)
- LGALS3 protein affects the susceptibility to Fluorouracil (PMID 16217747)
- LGALS3 protein mutant form results in decreased susceptibility to Fluorouracil (PMID 21750908)
- LGALS3BP protein affects the susceptibility to Fluorouracil (PMID 16217747)
- LGALS7 protein affects the susceptibility to Fluorouracil (PMID 15352031)
- LGALS8 mRNA results in increased susceptibility to [Leucovorin co-treated with Fluorouracil co-treated with Irinotecan] (PMID 17327601)
- LIG1 protein affects the susceptibility to Fluorouracil (PMID 15548681)
- LIMK2 protein affects the susceptibility to Fluorouracil (PMID 16217747)
- [Fluorouracil co-treated with Irinotecan] results in increased expression of LMF1 mRNA (PMID 16391804)
- LMNB1 affects the susceptibility to Fluorouracil (PMID 15067352)
- LPXN protein affects the susceptibility to Fluorouracil (PMID 15548681)
- TP53 protein affects the reaction [Fluorouracil results in decreased expression of LRBA mRNA] (PMID 15016801)
- LSS protein affects the susceptibility to Fluorouracil (PMID 16217747)
- LXN protein affects the susceptibility to Fluorouracil (PMID 16217747)
- LY6G6C protein affects the susceptibility to Fluorouracil (PMID 16217747)
- LY6G6D protein affects the susceptibility to Fluorouracil (PMID 16217747)
- TP53 protein affects the reaction [Fluorouracil results in decreased expression of LYPLA1 mRNA] (PMID 15016801)
- TP53 protein affects the reaction [Fluorouracil results in decreased expression of MACF1 mRNA] (PMID 15016801)
- MAFF protein affects the susceptibility to Fluorouracil (PMID 16217747)
- MAGEA12 protein affects the susceptibility to Fluorouracil (PMID 15352031)
- MAGEA2 protein affects the susceptibility to Fluorouracil (PMID 15352031)
- MAGEA4 protein affects the susceptibility to Fluorouracil (PMID 16217747)
- MAGEA6 protein affects the susceptibility to Fluorouracil (PMID 15352031)
- MAGEB2 protein affects the susceptibility to Fluorouracil (PMID 15352031)
- MAGED1 protein affects the susceptibility to Fluorouracil (PMID 15548681, 16217747)
- MAGED4B protein affects the susceptibility to Fluorouracil (PMID 16217747)
- MALAT1 protein affects the susceptibility to [Fluorouracil co-treated with Irinotecan analog] (PMID 18927307)
- MALT1 affects the susceptibility to Fluorouracil (PMID 15067352)
- MAP1LC3B protein affects the susceptibility to Fluorouracil (PMID 15548681)
- MAP2K1 protein results in decreased susceptibility to [Cisplatin co-treated with Fluorouracil] (PMID 21444628)
- [U 0126 results in decreased activity of MAP2K1 protein] results in increased susceptibility to [Fluorouracil co-treated with Cisplatin] (PMID 21444628)
- MAP2K2 protein results in decreased susceptibility to [Cisplatin co-treated with Fluorouracil] (PMID 21444628)
- [U 0126 results in decreased activity of MAP2K2 protein] results in increased susceptibility to [Fluorouracil co-treated with Cisplatin] (PMID 21444628)
- TP53 protein affects the reaction [Fluorouracil results in decreased expression of MAP4K5 mRNA] (PMID 15016801)
- Fluorouracil inhibits the reaction [Cisplatin results in increased phosphorylation of MAPK1 protein] (PMID 21444628)
- Fluorouracil results in decreased expression of and results in decreased phosphorylation of MAPK1 protein (PMID 39334374)
- Nicotine inhibits the reaction [Fluorouracil results in increased phosphorylation of MAPK1 protein] (PMID 24095863)
- Fluorouracil inhibits the reaction [Cisplatin results in increased phosphorylation of MAPK3 protein] (PMID 21444628)
- Fluorouracil results in decreased expression of and results in decreased phosphorylation of MAPK3 protein (PMID 39334374)
- Nicotine inhibits the reaction [Fluorouracil results in increased phosphorylation of MAPK3 protein] (PMID 24095863)
- [BIX 02188 results in decreased activity of MAPK7] which results in increased susceptibility to Fluorouracil (PMID 22008504)
- MAPK7 results in decreased susceptibility to Fluorouracil (PMID 22008504)
- MAPT mRNA affects the susceptibility to [Paclitaxel co-treated with Fluorouracil co-treated with Doxorubicin co-treated with Cyclophosphamide] (PMID 16896004)
- MARCKS protein affects the susceptibility to Fluorouracil (PMID 16217747)
- TP53 protein affects the reaction [Fluorouracil results in decreased expression of MARS1 mRNA] (PMID 15016801)
- MCCC2 protein affects the susceptibility to [Fluorouracil co-treated with Irinotecan analog] (PMID 18927307)
- MCL1 protein results in decreased susceptibility to Fluorouracil (PMID 15262975)
- MCM2 protein affects the susceptibility to Fluorouracil (PMID 15548681)
- TP53 protein affects the reaction [Fluorouracil results in decreased expression of MCM3 mRNA] (PMID 15016801)
- TP53 protein affects the reaction [Fluorouracil results in decreased expression of MCM6 mRNA] (PMID 15016801)
- MCM7 protein affects the susceptibility to Fluorouracil (PMID 15548681)
- TP53 protein affects the reaction [Fluorouracil results in decreased expression of MCM7 mRNA] (PMID 15016801)
- MDFI protein affects the susceptibility to Fluorouracil (PMID 15352031)
- Cadmium Chloride affects the reaction [Fluorouracil results in increased phosphorylation of MDM2 protein] (PMID 25744307)
- Fluorouracil promotes the reaction [N(1),N(11)-diethylnorspermine results in increased expression of MDM2 protein] (PMID 15546879)
- TP53 protein promotes the reaction [Fluorouracil promotes the reaction [N(1),N(11)-diethylnorspermine results in increased expression of MDM2 protein]] (PMID 15546879)
- TP53 protein promotes the reaction [Fluorouracil results in increased expression of MDM2 mRNA] (PMID 17982676)
- TP53 protein promotes the reaction [Fluorouracil results in increased expression of MDM2 protein] (PMID 15546879)
- MDM4 results in decreased susceptibility to [Fluorouracil co-treated with Capecitabine] (PMID 18678097)
- MED13L mRNA affects the susceptibility to [Paclitaxel co-treated with Fluorouracil co-treated with Doxorubicin co-treated with Cyclophosphamide] (PMID 16896004)
- MELK mRNA affects the susceptibility to [Paclitaxel co-treated with Fluorouracil co-treated with Doxorubicin co-treated with Cyclophosphamide] (PMID 16896004)
- MELK protein affects the susceptibility to Fluorouracil (PMID 15548681)
- TP53 protein affects the reaction [Fluorouracil results in decreased expression of METAP2 mRNA] (PMID 15016801)
- METRN mRNA affects the susceptibility to [Paclitaxel co-treated with Fluorouracil co-treated with Doxorubicin co-treated with Cyclophosphamide] (PMID 16896004)
- MGAT2 protein affects the susceptibility to Fluorouracil (PMID 16217747)
- MGMT protein results in decreased susceptibility to Fluorouracil (PMID 17487405)
- O(6)-benzylguanine inhibits the reaction [MGMT protein results in decreased susceptibility to Fluorouracil] (PMID 17487405)
- MICA protein affects the susceptibility to Fluorouracil (PMID 16217747)
- MICB protein affects the susceptibility to Fluorouracil (PMID 16217747)
- [Melatonin results in increased expression of MIR532] which results in increased susceptibility to Fluorouracil (PMID 37755321)
- MIR577 mRNA results in increased susceptibility to Fluorouracil (PMID 28150434)
- MKI67 mRNA affects the susceptibility to Fluorouracil (PMID 18286688)
- MKI67 protein affects the susceptibility to Fluorouracil (PMID 15548681)
- MLH1 mRNA affects the susceptibility to Fluorouracil (PMID 18497967)
- MLH1 protein affects the susceptibility to Fluorouracil (PMID 18949393)
- MLH1 protein results in increased susceptibility to Fluorouracil (PMID 17914563)
- MLLT11 protein affects the susceptibility to Fluorouracil (PMID 16217747)
- TP53 protein affects the reaction [Fluorouracil results in decreased expression of MMP1 mRNA] (PMID 15016801)
- MMP2 results in decreased susceptibility to [Fluorouracil co-treated with Capecitabine] (PMID 18678097)
- MMP3 promoter polymorphism affects the susceptibility to [Fluorouracil co-treated with Cisplatin] (PMID 15102660)
- TP53 protein affects the reaction [Fluorouracil results in decreased expression of MMS19 mRNA] (PMID 15016801)
- MORF4L2 mRNA results in decreased susceptibility to Fluorouracil (PMID 18593893)
- MPC2 protein affects the susceptibility to Fluorouracil (PMID 16217747)
- MPIG6B protein affects the susceptibility to Fluorouracil (PMID 16217747)
- MPRIP protein affects the susceptibility to Fluorouracil (PMID 16217747)
- MSH2 protein affects the susceptibility to Fluorouracil (PMID 18949393)
- MSX2 protein affects the susceptibility to Fluorouracil (PMID 15352031)
- MT1E protein affects the susceptibility to Fluorouracil (PMID 15352031)
- MT1M protein affects the susceptibility to Fluorouracil (PMID 15352031)
- [Fluorouracil co-treated with TGFB1 protein] results in increased expression of MT2A mRNA (PMID 28507149)
- TGFB1 protein inhibits the reaction [Fluorouracil results in decreased expression of MT2A protein] (PMID 28507149)
- MTHFR gene polymorphism affects the susceptibility to Fluorouracil (PMID 16399440, 16785472, 17047490)
- MTHFR gene polymorphism results in increased susceptibility to Fluorouracil (PMID 15735113, 18034621)
- MTHFR gene polymorphism results in increased susceptibility to [Fluorouracil co-treated with Leucovorin] (PMID 18633250)
- MTHFR protein affects the susceptibility to Fluorouracil (PMID 15735113, 18034621)
- MTHFR protein affects the susceptibility to Fluorouracil analog (PMID 15608557)
- MTHFR protein results in increased metabolism of Fluorouracil (PMID 18034621)
- rebamipide inhibits the reaction [Fluorouracil results in decreased expression of MTOR protein modified form] (PMID 29054700)
- [[Chlorpyrifos co-treated with decamethrin co-treated with polymarcine co-treated with Glyphosate] results in decreased susceptibility to Fluorouracil] which results in increased expression of MVP mRNA (PMID 32800223)
- Fluorouracil promotes the reaction [YBX1 protein binds to MVP promoter] (PMID 15750632)
- MXI1 protein affects the susceptibility to Fluorouracil (PMID 16217747)
- MYB protein affects the susceptibility to Fluorouracil (PMID 15548681)
- MYBL2 protein affects the susceptibility to Fluorouracil (PMID 15548681)
- [Cadmium Chloride co-treated with Fluorouracil] affects the expression of MYC protein (PMID 23941782)
- [Fluorouracil co-treated with Cadmium Chloride] affects the expression of MYC mRNA (PMID 23941782)
- MYC protein affects the susceptibility to Fluorouracil (PMID 18802399)
- MYC protein results in decreased susceptibility to Fluorouracil (PMID 17628013)
- TP53 protein promotes the reaction [Fluorouracil results in decreased expression of MYC mRNA] (PMID 16557594)
- MYL9 protein affects the susceptibility to Fluorouracil (PMID 16217747)
- MYO6 protein affects the susceptibility to Fluorouracil (PMID 16217747)
- MYOF protein affects the susceptibility to Fluorouracil (PMID 15352031)
- TP53 protein affects the reaction [Fluorouracil results in decreased expression of NASP mRNA] (PMID 15016801)
- TP53 protein affects the reaction [Fluorouracil results in decreased expression of NBN mRNA] (PMID 15016801)
- TP53 protein affects the reaction [Fluorouracil results in decreased expression of NCAPG mRNA] (PMID 15016801)
- NCOR1 protein affects the susceptibility to [Fluorouracil co-treated with Irinotecan analog] (PMID 18927307)
- NDUFA10 protein affects the susceptibility to Fluorouracil (PMID 15548681)
- NEDD4 protein affects the susceptibility to Fluorouracil (PMID 16217747)
- TP53 protein affects the reaction [Fluorouracil results in decreased expression of NEK2 mRNA] (PMID 15016801)
- NETO2 protein affects the susceptibility to Fluorouracil (PMID 16217747)
- NFE2L2 protein affects the susceptibility to Fluorouracil (PMID 18692501)
- NFE2L2 protein results in decreased susceptibility to Fluorouracil (PMID 21489257)
- [N(1),N(11)-diethylnorspermine co-treated with Fluorouracil] affects the localization of NFKB1 protein (PMID 16637064)
- [N(1),N(11)-diethylnorspermine co-treated with Fluorouracil] results in decreased expression of [NFKB1 protein binds to RELA protein] (PMID 16637064)
- NFKB1 protein results in decreased susceptibility to Fluorouracil (PMID 15548681)
- Resveratrol inhibits the reaction [Fluorouracil results in increased phosphorylation of NFKB1 protein] (PMID 26310874)
- Fluorouracil results in increased phosphorylation of and results in increased activity of NFKBIA protein (PMID 16337965)
- [N(1),N(11)-diethylnorspermine co-treated with Fluorouracil] results in decreased expression of NFKBIA protein (PMID 16637064)
- Resveratrol inhibits the reaction [Fluorouracil results in increased phosphorylation of NFKBIA protein] (PMID 26310874)
- Fluorouracil inhibits the reaction [NFYA protein binds to UBE2C promoter] (PMID 27129209)
- Fluorouracil promotes the reaction [NFYA protein binds to UBE2C promoter] (PMID 27129209)
- TP53 protein mutant form affects the reaction [Fluorouracil promotes the reaction [NFYA protein binds to UBE2C promoter]] (PMID 27129209)
- Fluorouracil promotes the reaction [NFYB protein binds to UBE2C promoter] (PMID 27129209)
- TP53 protein mutant form affects the reaction [Fluorouracil promotes the reaction [NFYB protein binds to UBE2C promoter]] (PMID 27129209)
- TP53 protein affects the reaction [Fluorouracil results in increased expression of NINJ1 mRNA] (PMID 15016801)
- TP53 protein affects the reaction [Fluorouracil results in decreased expression of NIPSNAP2 mRNA] (PMID 15016801)
- NKAIN1 mRNA affects the susceptibility to [Paclitaxel co-treated with Fluorouracil co-treated with Doxorubicin co-treated with Cyclophosphamide] (PMID 16896004)
- NME1 protein affects the susceptibility to Fluorouracil (PMID 15548681)
- NME4 protein affects the susceptibility to Fluorouracil (PMID 16217747)
- [Fluorouracil co-treated with Chloroquine] results in increased expression of NOTCH1 protein (PMID 29917191)
- NPM1 protein results in decreased susceptibility to Fluorouracil (PMID 24736981)
- TP53 protein affects the reaction [Fluorouracil results in decreased expression of NR1D2 mRNA] (PMID 15016801)
- NRG1 protein affects the susceptibility to Fluorouracil (PMID 16217747)
- [Fluorouracil co-treated with Irinotecan] results in increased expression of NRIP1 mRNA (PMID 16391804)
- NRP1 protein results in decreased susceptibility to Fluorouracil (PMID 15956974)
- NTRK2 protein affects the susceptibility to Fluorouracil (PMID 15352031)
- NTS protein affects the susceptibility to Fluorouracil (PMID 16217747)
- NTSR1 protein affects the susceptibility to Fluorouracil (PMID 15352031)
- TP53 protein affects the reaction [Fluorouracil results in decreased expression of NUCKS1 mRNA] (PMID 15016801)
- TP53 protein affects the reaction [Fluorouracil results in decreased expression of ODC1 mRNA] (PMID 15016801)
- OGFRL1 protein affects the susceptibility to Fluorouracil (PMID 16217747)
- OLFM1 protein affects the susceptibility to Fluorouracil (PMID 15352031)
- OPTN protein affects the susceptibility to Fluorouracil (PMID 16217747)
- OXCT1 protein affects the susceptibility to Fluorouracil (PMID 16217747)
- TP53 protein affects the reaction [Fluorouracil results in decreased expression of OXCT1 mRNA] (PMID 15016801)
- TP53 protein affects the reaction [Fluorouracil results in decreased expression of PAFAH1B1 mRNA] (PMID 15016801)
- TP53 protein affects the reaction [Fluorouracil results in decreased expression of PAIP1 mRNA] (PMID 15016801)
- PARD3 protein affects the susceptibility to Fluorouracil (PMID 16217747)
- 3-methyladenine promotes the reaction [Fluorouracil results in increased cleavage of and results in increased activity of PARP1 protein] (PMID 19116755)
- benzyloxycarbonyl-valyl-alanyl-aspartic acid inhibits the reaction [[S100A11 mutant form results in increased susceptibility to Fluorouracil] which results in increased cleavage of PARP1 protein] (PMID 25940438)
- Celecoxib inhibits the reaction [Fluorouracil results in increased cleavage of PARP1 protein] (PMID 17461495)
- [Fluorouracil co-treated with Genistein] results in increased cleavage of PARP1 protein (PMID 15896711)
- Fluorouracil promotes the reaction [gambogic acid results in decreased expression of PARP1 mRNA] (PMID 19084572)
- Fluorouracil promotes the reaction [gambogic acid results in increased cleavage of PARP1 protein] (PMID 19084572)
- Fluorouracil results in increased cleavage of and results in increased activity of PARP1 protein (PMID 19116755)
- Nicotine inhibits the reaction [Fluorouracil results in increased cleavage of PARP1 protein] (PMID 24095863)
- S100A11 mutant form promotes the reaction [Fluorouracil results in increased cleavage of PARP1 protein] (PMID 25940438)
- [S100A11 mutant form results in increased susceptibility to Fluorouracil] which results in increased cleavage of PARP1 protein (PMID 25940438)
- [SM-1 compound co-treated with Fluorouracil] results in increased expression of PARP1 protein (PMID 28599477)
- SM-1 compound promotes the reaction [Fluorouracil results in increased expression of PARP1 mRNA] (PMID 28599477)
- TGFB1 protein inhibits the reaction [Fluorouracil results in increased cleavage of PARP1 protein] (PMID 28507149)
- TNFRSF10B mutant form inhibits the reaction [Fluorouracil results in increased cleavage of PARP1 protein] (PMID 26544897)
- TP53 protein promotes the reaction [Fluorouracil results in increased cleavage of PARP1 protein] (PMID 17982676)
- PBX3 protein affects the susceptibility to Fluorouracil (PMID 16217747)
- [Fluorouracil co-treated with Irinotecan] results in decreased expression of PCLAF mRNA (PMID 16391804)
- PCOLCE2 protein affects the susceptibility to Fluorouracil (PMID 16217747)
- TP53 protein affects the reaction [Fluorouracil results in decreased expression of PDCD1LG2 mRNA] (PMID 15016801)
- PDF protein results in decreased susceptibility to Fluorouracil (PMID 16510598)
- PDLIM5 protein affects the susceptibility to Fluorouracil (PMID 16217747)
- PEG10 protein affects the susceptibility to Fluorouracil (PMID 16217747)
- PFN2 protein affects the susceptibility to Fluorouracil (PMID 15352031)
- TP53 protein affects the reaction [Fluorouracil results in decreased expression of PFN2 mRNA] (PMID 15016801)
- TP53 protein affects the reaction [Fluorouracil results in decreased expression of PGLYRP1 mRNA] (PMID 15016801)
- TP53 protein affects the reaction [Fluorouracil results in decreased expression of PHIP mRNA] (PMID 15016801)
- PHYH protein affects the susceptibility to Fluorouracil (PMID 16217747)
- TP53 protein affects the reaction [Fluorouracil results in decreased expression of PI4KB mRNA] (PMID 15016801)
- PIR protein affects the susceptibility to Fluorouracil (PMID 15352031)
- PISD protein affects the susceptibility to Fluorouracil (PMID 15548681)
- PLA2G4A protein affects the susceptibility to Fluorouracil (PMID 16217747)
- PLCG1 protein results in decreased susceptibility to Fluorouracil (PMID 17531112)
- PLEKHO1 protein affects the susceptibility to Fluorouracil (PMID 16217747)
- PLIN2 protein affects the susceptibility to Fluorouracil (PMID 16217747)
- PLIN3 protein affects the susceptibility to Fluorouracil (PMID 16217747)
- TP53 protein affects the reaction [Fluorouracil results in decreased expression of PLK1 mRNA] (PMID 15016801)
- TP53 protein inhibits the reaction [Fluorouracil results in increased expression of PLK1 protein] (PMID 15016801)
- TP53 protein affects the reaction [Fluorouracil results in increased expression of PLK2 mRNA] (PMID 15016801)
